Pathway figure: FGFR3-TACC3 fusion in solid tumors: mini review
Paper: FGFR3-TACC3 fusion in solid tumors: mini review. Ricardo Costa, et al. Oncotarget. 2016 Aug 23;7(34):55924-55938. PMC5342462, Figure 1

Caption: A. Fibroblast growth factor receptor (FGFR) has intra-cellular tyrosine kinase activity triggered by fibroblast growth factor (FGF) ligand. Its activation leads to FGFR transphosphorylation and activation of protein of ras oncogene (RAS)/mitogen-activated protein kinase (MAPK) and phosphatidylinositol 3-Kinase (PI3K) signaling pathways. B. Fibroblast growth factor receptor3-transforming acidic coiled-coil containing protein 3(FGFR3-TACC3) fusion protein harbors constitutively activated tyrosine kinase domain, which activates mitogen-activated protein kinase (MAPK) pathway. Also, FGFR3-TACC3 localizes to mitotic spindle poles, induces mitotic, chromosomal segregation defects and triggers aneuploidy.
